Regulator: Certolizumab (Cimzia)
Type: antibody
Organism: Homo sapiens
Identifier: DB08904

Targets:
1. Certolizumab (Cimzia) (antibody) down-regulates the activity of TNF by binding. PMID 32207094